MNXR103797: RE3120

Reaction: (5Z,8Z,11Z,14Z,17Z)-eicosapentaenoyl-CoA + malonyl-CoA + H(+) = CO2 + CoA + 3-oxo-(7Z,10Z,13Z,16Z,19Z)-docosapentaenoyl-CoA
Mass and charge balanced.
EC numbers: 2.3.1

The same reaction in each source database:
- BiGG RE3120C (RE3120): CO2 CO2 + Coenzyme A + 3-oxo-docosa-7,10,13,16,19-all-cis-pentaenoyl-CoA = H+ + Malonyl CoA C24H33N7O19P3S + Timnodonyl coenzyme A
- MetaCyc RXN-13442: malonyl-CoA + (5Z,8Z,11Z,14Z,17Z)-icosapentaenoyl-CoA + H+ => (5Z,8Z,11Z,14Z,17Z)-3-oxodocosapentaenoyl-CoA + coenzyme A + CO2
- Rhea 36483: (5Z,8Z,11Z,14Z,17Z)-eicosapentaenoyl-CoA + malonyl-CoA + H(+) = 3-oxo-(7Z,10Z,13Z,16Z,19Z)-docosapentaenoyl-CoA + CO2 + CoA
- ModelSEED rxn28223 (RXN-13442.c): H+ + Malonyl-CoA + eicosapentaenoyl CoA = CoA + CO2 + 3-oxo-docosapentaenoyl-CoA
- VMH RE3120C: h + timnodonyl coenzyme A + Malonyl-CoA => Carbon dioxide + Coenzyme A + 3-oxo-docosa-7,10,13,16,19-all-cis-pentaenoyl-CoA
- VMH RE3120R: h + Malonyl-CoA + timnodonyl coenzyme A => Carbon dioxide + Coenzyme A + 3-oxo-docosa-7,10,13,16,19-all-cis-pentaenoyl-CoA
